Relations of Homo sapiens DBF4 in Comparative Toxicogenomics Database, through Pathway Commons
Pathway Commons computed the links between genes from records about chemicals. Many just mean that two genes share a chemical or a treatment in the cited papers.

DBF4 has its state changed by AQP7 [PMID 11972053, 32406909]; AQP9 [PMID 11972053, 19341753, 32406909]; AS3MT [PMID 28537708, 32406909]; CTSL [PMID 23968587, 32406909]; GSTO1 [PMID 16930657, 32406909]; PNP [PMID 12928150, 19248796, 32406909]; SLCO1B1 [PMID 16479312, 32406909].
DBF4 is affected by 2,3,7,8-tetrachlorodibenzodioxine [PMID 20106945, 21496263, 21632981, 33387578]; 5-fluorouracil [PMID 16510598]; Copper [PMID 30911355]; Enterolactone [PMID 19167446]; FR900359 [PMID 37730182]; GW 4064 [PMID 31437187]; Lactic Acid [PMID 30851411]; Resveratrol [PMID 19167446]; acrolein [PMID 32699268]; aflatoxin B1 [PMID 20106945, 27153756]; all-trans-retinoic acid [PMID 33167477]; alpha-pinene [PMID 32699268]; aristolochic acid A [PMID 33212167]; arsenite(3-) [PMID 32406909]; benzo[a]pyrene [PMID 21632981, 22316170, 27901495]; benzo[a]pyrene diol epoxide I [PMID 20382639]; butanal [PMID 26079696]; cadmium atom [PMID 35301059]; caffeine [PMID 35688186]; calcitriol [PMID 21592394]; cannabidiol [PMID 36519830]; chelator [PMID 30911355]; cisplatin [PMID 21858171, 25270620, 27392435]; cobalt dichloride [PMID 19376846]; copper(II) oxide [PMID 22077320].
DBF4 is affected by copper(II) sulfate [PMID 19549813]; coumestrol [PMID 19167446]; cyclosporin A [PMID 20106945, 21632981]; deguelin [PMID 33512557]; dicrotophos [PMID 28302478]; dioxygen [PMID 26516004]; equol [PMID 16865672]; formaldehyde [PMID 20655997, 23649840]; geraniol [PMID 27683099]; hydrogen peroxide [PMID 18951874]; lead(0) [PMID 28903495]; melphalan [PMID 22363485]; nickel atom [PMID 25583101]; ozone [PMID 32699268]; picoxystrobin [PMID 33512557]; piroxicam [PMID 21858171]; poly(propyleneimine) analog [PMID 16308212]; pyrimidifen [PMID 33512557]; quercetin [PMID 21632981, 23727915]; rotenone [PMID 33512557]; silver(1+) nitrate [PMID 22831968]; simvastatin [PMID 17428261]; sunitinib [PMID 31533062]; testosterone [PMID 21592394]; trichostatin A [PMID 28542535].
DBF4 is affected by valproic acid [PMID 23179753]; volatile organic compound [PMID 32699268].
DBF4 is in a complex with G3BP1.